alpha-N-acetylneuraminyl-(2->3)-beta-D-galactosyl-(1->3)-N-acetyl-alpha-D-galactosaminyl group (Homo sapiens): relations recorded in Recon X
Pathway Commons derived these pairs by rule from the database's reactions. Any PMIDs belong to those reactions, and may not test the pair.

alpha-N-acetylneuraminyl-(2->3)-beta-D-galactosyl-(1->3)-N-acetyl-alpha-D-galactosaminyl group is produced from CMP-N-acetyl-beta-neuraminate(2-) [PMID 8027041, 10504389]; beta-D-galactosyl-(1->3)-N-acetyl-D-galactosaminyl group [PMID 8027041, 10504389].
alpha-N-acetylneuraminyl-(2->3)-beta-D-galactosyl-(1->3)-N-acetyl-alpha-D-galactosaminyl group is used to produce cytidine 5'-monophosphate(2-) [PMID 10536037].
alpha-N-acetylneuraminyl-(2->3)-beta-D-galactosyl-(1->3)-N-acetyl-alpha-D-galactosaminyl group reacts with CMP-N-acetyl-beta-neuraminate(2-) [PMID 10536037].